Pathway figure: Life span extension by glucose restriction is abrogated by methionine supplementation: Cross-talk between glucose and methionine and implication of methionine as a key regulator of life span
Paper: Life span extension by glucose restriction is abrogated by methionine supplementation: Cross-talk between glucose and methionine and implication of methionine as a key regulator of life span. Ke Zou, et al. Sci Adv. 2020 Aug;6(32):eaba1306. PMC7406366, F4

Caption: The methionine biosynthetic pathway is shown with enzymes in the boxes and arrows connecting metabolites. Survival curves for the single gene deletion mutants and the wide-type controls are plotted next to the enzymes. Deletion mutants were derived from the BY4742 strain.
